# POLD3 (DNA polymerase delta 3, accessory subunit)

Organism: Homo sapiens
Source: PhosphoSitePlus regulatory sites

Modified sites with a known effect (1):
- S458 phosphorylation: GKANRQVsITGFFQR | domain CDC27 | function: molecular association, regulation; enzymatic activity, altered | protein binding: PCNA (disrupted) | note: S458D mutation results in a loss of POLD3 (aka p68) processivity | PMID 22148433

Protein type: DNA replication; Nucleotide Metabolism - purine; Nucleotide Metabolism - pyrimidine
UniProt: Q15054
